Relations of Homo sapiens MIR3937 in Comparative Toxicogenomics Database, through Pathway Commons

MIR3937 is affected by cyclosporin A [PMID 27989131].